2-nitrotoluene
Mus musculus, Comparative Toxicogenomics Database, MeSH C029955

2-nitrotoluene results in increased expression of mRNA:
- Arid3a, Cyp2j6, Il7, Pld3, S100a4, Tph1 (PMID 15612046)
- Ccng1, Cdkn1a, Cyp2b10, Gadd45b (PMID 15618236)

2-nitrotoluene results in decreased expression of mRNA:
- Cish, Egfr, Fhit, Inhba, Wwox (PMID 15618236)
- Akap10, Ecm1, Lef1, St7l (PMID 15612046)

2-nitrotoluene results in decreased expression of protein:
- Fgfrl1, Gtf2ird1, Krt10, Rad18 (PMID 22434383)
- Fhit, Wwox (PMID 15618236)

2-nitrotoluene results in increased expression of protein:
- Igh-VJ558, Nherf1, Pard3 (PMID 22434383)

2-nitrotoluene results in increased mutagenesis of gene:
- Ctnnb1, Trp53 (PMID 13678655)

2-nitrotoluene results in decreased activity of protein:
- Stat5b (PMID 30114225)
